Pathway figure: Relationship between binding of ligands to the pattern recognition AGE receptor (RAGE) and inflammation, gene expression, oxidative and nitrosative stress, and damage to the macro- and microvasculature
Paper: The Conductor of the Autonomic Orchestra. Aaron I. Vinik. Front Endocrinol (Lausanne). 2012;3:71. PMC3380376, F3
Possible Homo sapiens genes, matched automatically to the figure's text: ARC, HMGB1, NUCLEOLIN, EGR1

Caption: The relationship between binding of ligands to the pattern recognition AGE receptor (RAGE) and inflammation, gene expression, oxidative and nitrosative stress, and damage to the macro- and microvasculature. Elevated levels of glucose bind to proteins and form AGEs, which bind to RAGEs. RAGE signaling activates NADPH oxidase and production of reactive oxygen species (ROS). Increased ROS increases advanced oxidation protein products (AOPPs), more AGEs, and AGE-modification of oxidized LDLs (oxLDLs). Furthermore, increased ROS may deplete glutathione, thereby suppressing glyoxalase I activity, a mechanism favoring further AGE accumulation. AGEs, AOPPs, macrophage glycoprotein (MAC-1), and AGE-oxLDL ligands of RAGE sustain stimulation of RAGE, and these processes, together with increased ROS, activate key transcription factors such as nuclear factor-κB (NF-κB) and Egr-1, which increase gene transcription factors and activate inflammatory mechanisms. Consequences include increased migration and activation of RAGE-expressing neutrophils, monocytes/macrophages, T-cells, and dendritic cells. This results in the release of the pro-inflammatory RAGE ligands S100/calgranulins and high-mobility group protein box-1 (HMGB1). In this inflammatory environment, further AGEs may be formed as well. Via interaction with RAGE, these ligands magnify activation of NF-κB, Agr-1, and other factors, thereby amplifying cellular stress and tissue damage leading to neurovascular dysfunction. Soluble RAGE (sRAGE) is formed from the cleavage of RAGE by disintegrins such as ADAM 10, a metalloproteinase, and β- and γ-secretases. sRAGE or a spliced variant (esRAGE) compete for binding of ligands to RAGE, and a deficiency could theoretically initiate the sequence of events activating an inflammatory cascade with an increase in the expression of pro-inflammatory cytokines [E-selectin, endothelin-1 tissue factor, vascular endothelial growth factor, and other pro-inflammatory cytokines (interleukin-6 and tumor necrosis factor-α)] and damage to neurons, kidney, eye, the vasculature, and even bone. Increasing sRAGE or its administration could competitively reduce activation of the AGE/RAGE pathway and it consequences. In addition endogenous and exogenous ligands bind to Toll-like receptors (TLR) also targeting NF-KB as well as inducing the secretion of pro-inflammatory cytokines which activate afferent sensory neurons reaching the brainstem via axons in the vagus. This in turn activates the cholinergic anti-inflammatory efferent arc which inhibits response in cytokine producing immune cells and signal through the nicotinic acetylcholine receptor subunit α7 (α7nACHR). This in turn inhibits NF-κB activation. Thus the pathways of AGE/RAGE activation of the inflammatory cascade and the inflammatory ligands target activation of an inflammatory cascade that can be abrogated by either competing with the binding of ligands to RAGE or by vagal activation of the anti-inflammatory reflex. Thus central to curtailing unbridled activation of the inflammatory cascade is the integrity of parasympathetic autonomic function or balance between the two arms of the autonomic nervous system.
